Regulator: CHN1
Type: protein
Organism: Homo sapiens
Identifier: P15882
Protein name: N-chimaerin

Targets:
1. CHN1 up-regulates CDK5R1 by binding. PMID 15013773
2. CHN1 down-regulates the activity of RAC1 as a GTPase-activating protein. PMID 32203420